# Selenoprotein N (gene SEPN1, UniProt Q9NZV5, HMDBP10718, locus 1p36.13); also called SelN

Organism: Homo sapiens
Location: Isoform 2:Endoplasmic reticulum membrane (Probable)
General function: Involved in protein binding

## Associated metabolites
Selenium; Selenocysteine; Cysteinyl; ryanodine

## References
PMID 15489334, PMID 16710414, PMID 10608886, PMID 11528383, PMID 12700173, PMID 12192640, PMID 15122708, PMID 19067361